MNXR121012: reaction in the MetaNetX namespace

Reaction: formaldehyde (MNXM1364673) + H(+) (MNXM1) + acetate (MNXM26) = hydroxymethylene acetate (MNXM164838)
Mass and charge balanced.
Compounds:
- formaldehyde (MNXM1364673; chebi:16842), CH2O, charge 0, SMILES [H]C([H])=O
- H(+) (MNXM1; mnx:PROTON), H, charge 1, SMILES [H+]
- acetate (MNXM26; chebi:30089), C2H3O2, charge -1, SMILES CC(=O)[O-]
- hydroxymethylene acetate (MNXM164838; metacycM:CPD-19002), C3H6O3, charge 0, SMILES CC(=O)OCO

The same reaction in each source database:
- MetaCyc RXN-17579: hydroxymethylene acetate => acetate + formaldehyde + H+
- ModelSEED rxn46409: hydroxymethylene acetate = Acetate + Formaldehyde + H+
